Kinase: MAP2K2 (mitogen-activated protein kinase kinase 2)
Species: Homo sapiens
Database: PhosphoSitePlus kinase-substrate dataset
Notation: residue and position, then seven residues on each side, with modifiable residues in lower case

Substrates (2):
- KRT8 (keratin 8): S74 tVNQsLLsPLVLEVD in Keratin_2_head (in vivo)
- MAPK3 (mitogen-activated protein kinase 3): T202 HDHtGFLtEyVAtRW in Pkinase (in vivo and in vitro); Y204 HtGFLtEyVAtRWyr in Pkinase (in vivo and in vitro)
